superpathway of L-threonine biosynthesis

Organism: Arabidopsis thaliana
Source: AraCyc PMN 17

Steps:
[L-aspartate biosynthesis]
1. oxaloacetate + L-glutamate <=> L-aspartate + 2-oxoglutarate (EC 2.6.1.1; ASPAMINOTRANS-RXN)
   enzyme: Bifunctional aspartate aminotransferase and glutamate/aspartate-prephenate aminotransferase, encoded by AT2G22250; located in plastid
   enzyme: L-tryptophan--pyruvate aminotransferase 1, encoded by TAA1 (AT1G70560); evidence: PMID 18394996, 18394997. Note: The TAA1 protein is involved in the formation of indole-3-pyruvate, a precursor to indole-3-acetate (IAA), a biologically important auxin that acts as a phytohormone in many plant species [PMID 18394996, 18394997, 15749753]. In vitro assays reveal that this pyridoxal 5'-phosphate (PLP)-dependent aminotransferase can act on a number of different L-amino acids, including L-phenylalaine, L-tyrosine, L-leucine, L-alanine, L-methionine, and L-glutamine using either pyruvate or 2-oxoglutarate as a cosubstrate [PMID 18394996]. However, enzymatic assays, in silico docking experiments, and mutant phenotypic analyses all suggest that L-tryptophan is the in vivo substrate for this enzyme [PMID 18394996, 18394997]. TAA1 has a Km of 0.29 mM and a Vmax of 12.9 μM/min when tested with L-tryptophan and pyruvate [PMID 18394996]. It is unclear whether pyruvate or 2-oxoglutarate is the more biologically relevant cosubstrate for this enzyme. The gene encoding this protein was identified in screens for shade avoidance mutants [PMID 18394996] and mutants with a weak ethylene insensitivity [PMID 18394997] suggesting that the auxin synthesized through a TAA1-mediated pathway is particularly important for the responses to specific environmental and hormonal stimuli. In addition, normal developmental processes, such as embryogenesis, that require proper auxin levels, are disrupted when TAA1 and one or more of its closely related family members (i.e. TAR1 and TAR2) are knocked-out in Arabidopsis plants [PMID 18394997]. This enzyme activity appears to be widely distributed in the plant kingdom, based on the ability of enzymatic extracts from 30 different species distributed among 16 families, to catalyze the formation of IPA in a transaminase reaction. Three species of algae also have this activity.
   enzyme: aspartate transaminase, encoded by ASP2 (AT5G19550); located in cytosol; evidence: PMID 12068109. Note: Two genes, ASP2 and ASP4, encode cytosolic aspartate aminotransferase (AAT). ASP2 encodes the major cytosolic isoform. ASP2 mutants have less than 6% cytosolic AAT activity. One of the ASP2 mutants, aat2-2, shows a reduction of aspartate level in light-grown plants, and a reduction of aspartate-derived asparagine level in dark-grown plants. It supports the model that ASP2 is responsible for synthesizing the bulk of aspartate in the light, which supplies the precursor for asparagine synthesis in the dark. In addition, the aat2-2 mutant has a dramatic decrease in aspartate and asparagine levels in siliques, indicating it is also responsible for aspartate and asparagine synthesis for seed storage.
   enzyme: aspartate transaminase, encoded by ASP5 (AT4G31990); located in plastid
   enzyme: aspartate transaminase, encoded by AT1G62800, AT5G11520
   enzyme: aspartate transaminase, encoded by ACS12 (AT5G51690); evidence: PMID 12968022. Note: When recombinantly expressed in E. coli, this enzyme was shown not to have ACS activity [PMID 12968022].
   enzyme: aspartate transaminase, encoded by ASP1 (AT2G30970); located in mitochondrion
   enzyme: aspartate transaminase, encoded by ACS10 (AT1G62960); evidence: PMID 12968022
[L-homoserine biosynthesis]
2. L-aspartate + ATP => L-aspartyl-4-phosphate + ADP (EC 2.7.2.4; ASPARTATEKIN-RXN)
   enzyme: aspartate kinase, encoded by AK-HSDH1 (AT1G31230); activated by L-valine, L-alanine, L-serine, L-isoleucine, L-cysteine; inhibited by L-leucine; evidence: PMID 16216875. Note: The Arabidopsis gene AK-HSDH1 was overexpressed in E. coli, purified to homogeneity, and characterized [PMID 16216875]. The enzyme was shown to be bifunctional and to have both aspartate kinase and homoserine dehydrogenase activities [PMID 16216875].
   enzyme: aspartate kinase, encoded by AT5G13280, AT5G14060
   enzyme: aspartate kinase, encoded by AK-HSDH2 (AT4G19710); activated by L-leucine, L-isoleucine, L-valine, L-cysteine, L-alanine, L-serine; evidence: PMID 16216875. Note: The Arabidopsis gene AK-HSDH2 was overexpressed in E. coli, purified to homogeneity, and characterized [PMID 16216875]. The enzyme was shown to be bifunctional and to have both aspartate kinase and homoserine dehydrogenase activities [PMID 16216875].
   enzyme: aspartate kinase, encoded by AT3G02020; evidence: PMID 12602885. Note: Aspartate kinase (AK) is a key enzyme in the biosynthsis of aspartate family amino acids such as lysine, threonine, isoleucine, and methionine. In plants, two types of AK are known: one is sensitive to feedback inhibition by threonine and carries both AK and homoserine dehydrogenase (HSD) activities catalyzing the first and third step of threonine biosynthesis. The other one is monofunctional, sensitive to lysine and synergistically S-adenosylmethionine, and has only AK activity. In Arabidopsis, there are two bifunctional AK/HSD genes and three reported monofunctional AK genes.
3. L-aspartyl-4-phosphate + NADPH + H+ <=> L-aspartate 4-semialdehyde + phosphate + NADP+ (EC 1.2.1.11; ASPARTATE-SEMIALDEHYDE-DEHYDROGENASE-RXN)
   enzyme: aspartate semialdehyde dehydrogenase, encoded by AT1G14810.1
4. L-aspartate 4-semialdehyde + NAD(P)H + H+ => L-homoserine + NAD(P)+ (EC 1.1.1.3; HOMOSERDEHYDROG-RXN)
   enzyme: homoserine dehydrogenase, encoded by AK-HSDH1 (AT1G31230); inhibited by L-cysteine; evidence: PMID 16216875. Note: The Arabidopsis gene AK-HSDH1 was overexpressed in E. coli, purified to homogeneity, and characterized [PMID 16216875]. The enzyme was shown to be bifunctional and to have both aspartate kinase and homoserine dehydrogenase activities [PMID 16216875].
   enzyme: homoserine dehydrogenase, encoded by AK-HSDH2 (AT4G19710); inhibited by L-cysteine; evidence: PMID 16216875. Note: The Arabidopsis gene AK-HSDH2 was overexpressed in E. coli, purified to homogeneity, and characterized [PMID 16216875]. The enzyme was shown to be bifunctional and to have both aspartate kinase and homoserine dehydrogenase activities [PMID 16216875].
   enzyme: putative homoserine dehydrogenase, encoded by AT5G21060; located in cytosol. Note: The annotations of this enzyme to the homoserine dehydrogenase reaction 1.1.1.3 and aspartate kinase reaction 2.7.2.4 were removed based on a low level of sequence similarity.
[L-threonine biosynthesis]
5. L-homoserine + ATP => H+ + O-phospho-L-homoserine + ADP (EC 2.7.1.39; HOMOSERKIN-RXN)
   enzyme: homoserine kinase, encoded by HSK (AT2G17265); located in chloroplast; evidence: PMID 10562426. Note: The Arabidopsis homoserine kinase is most likely located in the chloroplast given that the protein has a plastid transit peptide. The protein is encoded by a single gene in the Arabidopsis genome.
   enzyme: homoserine kinase, encoded by AT4G35295
6. O-phospho-L-homoserine + H2O => phosphate + L-threonine (EC 4.2.3.1; THRESYN-RXN)
   enzyme: threonine synthase, encoded by AT1G72810
   enzyme: threonine synthase, encoded by MTO2 (AT4G29840); evidence: PMID 16319072, 9748328

Genes (20): AAT, TAA1, ASP2, ASP5, ASP4, ACS12, ASP3, ASP1, ACS10, AK-HSDH I, AK-LYS1, CARAB-AK-LYS, AK-HSDH II, AK3, AT1G14810, AT5G21060, HSK, AT4G35295, AT1G72810, MTO2

Identifier: THRESYN-PWY
Pathway class: L-threonine Biosynthesis
Sub-pathways: L-aspartate biosynthesis; L-threonine biosynthesis; L-homoserine biosynthesis
